RHEA:79051: (3S)-hydroxy-3-methylglutaryl-[ACP] = 4-carboxy-3-methylbut-(2E)-enoyl-[ACP] + H2O

Participants:
- (3S)-hydroxy-3-methylglutaryl-[ACP]: GENERIC:13408; reactive part O-(S-3S-hydroxy-3-methylglutarylpantetheine-4'-phosphoryl)-L-serine residue (CHEBI:136897)
- 4-carboxy-3-methylbut-(2E)-enoyl-[ACP]: GENERIC:19185; reactive part an O-[S-(4-carboxy-3-methylbut-(2E)-enoyl)-pantetheine-4'-phosphoryl]-L-serine residue (CHEBI:229678)
- H2O [water]: CHEBI:15377; formula H2O, charge 0; SMILES O
Reaction SMILES (left to right): *N[C@@H](COP(=O)([O-])OCC(C)(C)[C@@H](O)C(=O)NCCC(=O)NCCSC(=O)C[C@@](C)(O)CC(=O)[O-])C(*)=O>>*N[C@@H](COP(=O)([O-])OCC(C)(C)[C@@H](O)C(=O)NCCC(=O)NCCSC(=O)/C=C(\C)CC(=O)[O-])C(*)=O.[H]O[H]
Status: approved, chemically balanced.
Specific form of: a 3-carboxymethyl-3-hydroxyacyl-[ACP] = a 4-carboxy-3-alkylbut-(2E)-enoyl-[ACP] + H2O (RHEA:78995)

Literature: PMID:17928301
